EFNA5: pathway-derived functional interactions
Reactome functional interaction network. Organism: Homo sapiens.

- EFNA5 acts on [activation, same complex, shared input] FYN.
- EFNA5 acts on [activation] CDK5, PLCG1, RHOA.
- EFNA5 is acted on by [expression control] EP300.
- EFNA5 is functionally linked, without direction, to [same complex, shared input] BLK, CRK, EPHA1, EPHA10, EPHA2, EPHA3, EPHA4, EPHA5, EPHA6, EPHA7, EPHA8, EPHB2, FGR, HCK, LCK, LYN, SRC, YES1.
- EFNA5 is functionally linked, without direction, to [same complex] ADAM10.
- EFNA5 is functionally linked, without direction, to [shared input] EFNA1, EFNA2, EFNA3, EFNA4, EFNB1, EFNB2, EFNB3, EPHB1, EPHB3, EPHB4, EPHB6.